Organism: Mus musculus

Ligands in cell-cell communication lists:
Wnt1 (Proto-oncogene Wnt-1): listed by CellChatDB v2, LIANA mouse consensus; WNT signalling; secreted signaling; KEGG: mmu04310; PMID 23209147
Wnt10a (Protein Wnt-10a): listed by CellChatDB v2, LIANA mouse consensus; WNT signalling; secreted signaling; KEGG: mmu04310; PMID 23209147
Wnt10b (Protein Wnt-10b): listed by CellChatDB v2, LIANA mouse consensus; WNT signalling; secreted signaling; KEGG: mmu04310; PMID 23209147
Wnt16 (Protein Wnt-16): listed by CellChatDB v2, LIANA mouse consensus; WNT signalling; secreted signaling; KEGG: mmu04310; PMID 23209147
Wnt2 (Protein Wnt-2): listed by CellChatDB v2, LIANA mouse consensus; WNT signalling; secreted signaling; KEGG: mmu04310; PMID 23209147
Wnt2b (Protein Wnt-2b): listed by CellChatDB v2, LIANA mouse consensus; WNT signalling; secreted signaling; KEGG: mmu04310; PMID 23209147
Wnt3 (Proto-oncogene Wnt-3): listed by CellChatDB v2, LIANA mouse consensus; WNT signalling; secreted signaling; KEGG: mmu04310; PMID 23209147
Wnt3a (Protein Wnt-3a): listed by CellChatDB v2, LIANA mouse consensus; WNT signalling; secreted signaling; KEGG: mmu04310; PMID 23209147
Wnt4 (Protein Wnt-4): listed by CellChatDB v2, LIANA mouse consensus; WNT signalling; secreted signaling; KEGG: mmu04310; PMID 23209147
Wnt6 (Protein Wnt-6): listed by CellChatDB v2, LIANA mouse consensus; WNT signalling; secreted signaling; KEGG: mmu04310; PMID 23209147
Wnt7a (Protein Wnt-7a): listed by CellChatDB v2, LIANA mouse consensus; WNT signalling; secreted signaling; KEGG: mmu04310; PMID 23209147
Wnt7b (Protein Wnt-7b): listed by CellChatDB v2, LIANA mouse consensus; WNT signalling; secreted signaling; KEGG: mmu04310; PMID 23209147
Wnt8a (Protein Wnt-8a): listed by CellChatDB v2, LIANA mouse consensus; WNT signalling; secreted signaling; KEGG: mmu04310; PMID 23209147
Wnt8b (Protein Wnt-8b): listed by CellChatDB v2, LIANA mouse consensus; WNT signalling; secreted signaling; KEGG: mmu04310; PMID 23209147
Wnt9a (Protein Wnt-9a): listed by CellChatDB v2, LIANA mouse consensus; WNT signalling; secreted signaling; KEGG: mmu04310; PMID 23209147
Wnt9b (Protein Wnt-9b): listed by CellChatDB v2, LIANA mouse consensus; WNT signalling; secreted signaling; KEGG: mmu04310; PMID 23209147
Wnt5b (Protein Wnt-5b): listed by LIANA mouse consensus

Receptor: Fzd3+Lrp6